SynGO synapse annotation of Dagla
GO-CAM causal activity model. Organism: Mus musculus.
Rationale: immuno-EM demonstrates localization in spine head membrane of wild-type mice. integral to membrane localization based on near-membrane location in EM images and the protein having TMM domains. to clarify the terminology used in the paper for the "perisynapse" localization; "Morphological studies have shown that both phospholipase C-β and DGL-α are localized to the perisynapse, a subdivision of the dendritic spine that forms a 100-200-nm-thick border around the postsynaptic density". Experimental description: "Male fmr1-/- mice (FVB.129P2-Fmr1tm1Cgr/J) and wild-type control mice (FVB.129P2-Pde6b+Tyrc-ch/AntJ) from Jackson Laboratories (Bar Harbor, ME), aged between 6 to 10 weeks, or adult male fmr1-/- mice on C57BL/6J background (Fmr1 KO2) were used for the biochemical studies."

Annotated activities:
1. activity of Dagla [electron microscopy, immunodetection assay: PMID 23011134]
   occurs in: postsynaptic membrane (part of striatum) [PMID 23011134]

Gene products: Dagla